Biosynthesis of plant secondary metabolites
KEGG reference pathway map01060
Class: Pathway map

[Compounds]
- S-Adenosyl-L-methionine (C00019)
- AMP (C00020)
- Pyruvate (C00022)
- Acetyl-CoA (C00024)
- L-Glutamate (C00025)
- 2-Oxoglutarate (C00026)
- UDP-glucose (C00029)
- Heme (C00032)
- Oxaloacetate (C00036)
- Glycine (C00037)
- L-Alanine (C00041)
- Succinate (C00042)
- L-Lysine (C00047)
- L-Aspartate (C00049)
- L-Arginine (C00062)
- L-Glutamine (C00064)
- L-Serine (C00065)
- L-Methionine (C00073)
- Phosphoenolpyruvate (C00074)
- L-Ornithine (C00077)
- L-Tryptophan (C00078)
- L-Phenylalanine (C00079)
- L-Tyrosine (C00082)
- Malonyl-CoA (C00083)
- D-Fructose 6-phosphate (C00085)
- Succinyl-CoA (C00091)
- L-Cysteine (C00097)
- D-Glucose 1-phosphate (C00103)
- Anthranilate (C00108)
- D-Glyceraldehyde 3-phosphate (C00118)
- 5-Phospho-alpha-D-ribose 1-diphosphate (C00119)
- Fumarate (C00122)
- L-Leucine (C00123)
- Isopentenyl diphosphate (C00129)
- IMP (C00130)
- Putrescine (C00134)
- L-Histidine (C00135)
- GMP (C00144)
- (S)-Malate (C00149)
- L-Asparagine (C00152)
- Citrate (C00158)
- Phenylpyruvate (C00166)
- 5'-Methylthioadenosine (C00170)
- L-Valine (C00183)
- L-Threonine (C00188)
- 3-Phospho-D-glycerate (C00197)
- Dimethylallyl diphosphate (C00235)
- 3-Phospho-D-glyceroyl phosphate (C00236)
- Hexadecanoic acid (C00249)
- Chorismate (C00251)
- Nicotinate (C00253)
- Prephenate (C00254)
- alpha-D-Glucose (C00267)
- D-Erythrose 4-phosphate (C00279)
- Isocitrate (C00311)
- Geranyl diphosphate (C00341)
- Geranylgeranyl diphosphate (C00353)
- D-Fructose 1,6-bisphosphate (C00354)
- 3,4-Dihydroxy-L-phenylalanine (C00355)
- (S)-3-Hydroxy-3-methylglutaryl-CoA (C00356)
- Zeatin (C00371)
- Xanthine (C00385)
- Tryptamine (C00398)
- L-Isoleucine (C00407)
- L-Pipecolate (C00408)
- cis-Aconitate (C00417)
- (R)-Mevalonate (C00418)
- trans-Cinnamate (C00423)
- 5-Aminolevulinate (C00430)
- trans,trans-Farnesyl diphosphate (C00448)
- (S)-2,3,4,5-Tetrahydropyridine-2-carboxylate (C00450)
- Tyramine (C00483)
- Shikimate (C00493)
- 2-Phospho-D-glycerate (C00631)
- Xanthosine 5'-phosphate (C00655)
- alpha-D-Glucose 6-phosphate (C00668)
- (9Z)-Octadecenoic acid (C00712)
- Squalene (C00751)
- Flavanone (C00766)
- Cinnamaldehyde (C00903)
- (S)-2,3-Epoxysqualene (C01054)
- 3-(4-Hydroxyphenyl)pyruvate (C01179)
- 4-Methylthio-2-oxobutanoic acid (C01180)
- 1-Aminocyclopropane-1-carboxylate (C01234)
- Flavonol (C01495)
- Geraniol (C01500)
- Octadecanoic acid (C01530)
- Linoleate (C01595)
- Vitamin K (C01628)
- Cadaverine (C01672)
- beta-Sitosterol (C01753)
- Campesterol (C01789)
- Secologanin (C01852)
- Cycloartenol (C01902)
- beta-Carotene (C02094)
- Cinnamyl alcohol (C02394)
- alpha-Tocopherol (C02477)
- 3-Dehydroshikimate (C02637)
- 5-Methylthio-D-ribose (C03089)
- 3-alpha(S)-Strictosidine (C03470)
- Quinolinate (C03722)
- Dopamine (C03758)
- 4-Hydroxyphenylacetaldehyde (C03765)
- L-2-Aminoadipate 6-semialdehyde (C04076)
- S-Methyl-5-thio-D-ribose 1-phosphate (C04188)
- 1-(5'-Phosphoribosyl)-5-amino-4-imidazolecarboxamide (C04677)
- 1-(5'-Phosphoribosyl)-5-formamido-4-imidazolecarboxamide (C04734)
- Chlorophyll a (C05306)
- all-trans-Phytoene (C05413)
- Phytyl diphosphate (C05427)
- Lycopene (C05432)
- alpha-Carotene (C05433)
- gamma-Carotene (C05435)
- Stigmasterol (C05442)
- Abscisate (C06082)
- 1-Methylpyrrolinium (C06178)
- Piperideine (C06181)
- sym-Homospermidine (C06366)
- Octanoic acid (C06423)
- (9Z,12Z,15Z)-Octadecatrienoic acid (C06427)
- Coniine (C06523)
- Ethylene (C06547)
- Capsaicin (C06866)
- Theophylline (C07130)
- Crepenynate (C07289)
- Theobromine (C07480)
- Caffeine (C07481)
- Sterculic acid (C08366)
- (-)-Jasmonic acid (C08491)
- Brassinolide (C08814)
- Fucosterol (C08817)
- Diosgenin (C08898)
- Hecogenin (C08902)
- Khellin (C09010)
- Visnagin (C09049)
- gamma-Coniceine (C10138)
- 2-C-Methyl-D-erythritol 4-phosphate (C11434)
- 1-Deoxy-D-xylulose 5-phosphate (C11437)
- 1,7-Dimethylxanthine (C13747)
- Castasterone (C15794)
- Strictosamide (C16724)

[Related pathways]
- Glycolysis / Gluconeogenesis (map00010)
- Citrate cycle (TCA cycle) (map00020)
- Pentose phosphate pathway (map00030)
- Steroid biosynthesis (map00100)
- Arginine biosynthesis (map00220)
- Purine metabolism (map00230)
- Caffeine metabolism (map00232)
- Starch and sucrose metabolism (map00500)
- Amino sugar and nucleotide sugar metabolism (map00520)
- Porphyrin metabolism (map00860)
- Terpenoid backbone biosynthesis (map00900)
- Indole alkaloid biosynthesis (map00901)
- Monoterpenoid biosynthesis (map00902)
- Diterpenoid biosynthesis (map00904)
- Brassinosteroid biosynthesis (map00905)
- Carotenoid biosynthesis (map00906)
- Zeatin biosynthesis (map00908)
- Phenylpropanoid biosynthesis (map00940)
- Flavonoid biosynthesis (map00941)
- Isoflavonoid biosynthesis (map00943)
- Flavone and flavonol biosynthesis (map00944)
- Isoquinoline alkaloid biosynthesis (map00950)
- Tropane, piperidine and pyridine alkaloid biosynthesis (map00960)
- Biosynthesis of type II polyketide backbone (map01056)
- Biosynthesis of phenylpropanoids (map01061)
- Biosynthesis of alkaloids derived from shikimate pathway (map01063)
- Biosynthesis of alkaloids derived from ornithine, lysine and nicotinic acid (map01064)
- Biosynthesis of alkaloids derived from histidine and purine (map01065)
- Biosynthesis of plant hormones (map01070)
